WTM1 (SGD:S000005756)
GO-CAM causal activity model. Organism: Saccharomyces cerevisiae S288C.

Annotated activities:
- WTM1 acts in negative regulation of silent mating-type cassette heterochromatin formation [genetic interaction: PMID 9234739]
- WTM1 acts in maintenance of protein location in nucleus (input RNR4; input RNR2) [mutant phenotype: PMID 16452505]
- WTM1 acts in negative regulation of transcription by RNA polymerase II (part of meiotic cell cycle) [genetic interaction: PMID 9234739]
- WTM1 acts in protein import into nucleus (input ribonucleoside-diphosphate reductase complex) [mutant phenotype: PMID 16432237]
- WTM1 acts in positive regulation of transcription by RNA polymerase II [direct assay: PMID 16980392]
- WTM1 has protein binding; input RNR4 [physical interaction: PMID 16452505]
- WTM1 has protein binding; input RNR2 [physical interaction: PMID 16452505]
- WTM1 has transcription corepressor activity [direct assay: PMID 9234739]
Other statements:
- WTM1 (located in nucleus) [high throughput direct assay: PMID 11914276]